Organism: Saccharomonospora viridis DSM 43017
Source: RegPrecise 3
Regulator type: Transcription factor
Regulation mode: repressor
Size: 3 genes in 1 operons
Method: comparative genomics reconstruction; positions are relative to the first gene's start codon

Regulated operons:
- znuA-znuC-znuB. Site: TATCGAAAATCATTTCCAATA at -90 (score 5.9). Genes: znuA (Svir_35300): Zinc ABC transporter, periplasmic-binding protein ZnuA; znuC (Svir_35290): Zinc ABC transporter, ATP-binding protein ZnuC; znuB (Svir_35280): Zinc ABC transporter, inner membrane permease protein ZnuB.

Regulon: Zur regulon
Biological process: Zinc homeostasis
Effector: Zinc ion, (Zn2+)
Regulator family: FUR
Regulator locus tag: Svir_13670
Regulog: Zur - Actinobacteria
